toltrazuril
Rattus norvegicus, Comparative Toxicogenomics Database, MeSH C036670

Toltrazuril results in decreased activity of protein:
- Dhodh (PMID 9776318)

Interactions in context:
- toltrazuril inhibits the reaction [DHODH protein results in increased oxidation of 4,5-dihydroorotic acid] (PMID 9776318)
